Complex: High-throughput cluster 160
Organism: Saccharomyces cerevisiae S288C
Source: YHTP2008, clusters from affinity purification and mass spectrometry

Subunits:
1. MBP1
2. SWI4
3. SWI6

Related known complex: SBF complex; MBF complex